Reaction: CDP-choline:sphingosine cholinephosphotransferase
KEGG reaction R01929

Equation
CDP-choline + Sphingosine <=> CMP + Sphingosyl-phosphocholine

Compounds
CMP (C00055, C9H14N3O8P)
CDP-choline (C00307, C14H26N4O11P2)
Sphingosine (C00319, C18H37NO2)
Sphingosyl-phosphocholine (C03640, C23H50N2O5P)

Substrate-product pairs
CMP / CDP-choline (RC00002)
Sphingosine / Sphingosyl-phosphocholine (RC00017)

Pathways
Sphingolipid metabolism (map00600)

Enzymes
sphingosine cholinephosphotransferase (EC 2.7.8.10)

Cross-references
RHEA: 21227
